Regulon: UraR regulon
Organism: Burkholderia pseudomallei K96243
Source: RegPrecise 3
Regulator type: Transcription factor
Size: 7 genes in 1 operons
Method: comparative genomics reconstruction; positions are relative to the first gene's start codon
Biological process: Pyrimidine utilization
Effector: Uracil
Regulator family: GntR/Others
Regulator locus tag: BPSL2121
Regulog: UraR - Burkholderia

Regulated operons:
- uraR-pbuT-hyuE-COG0726-uraO-allC-allA. Sites: ATTGTCGACAAA at -190 (score 5.3); ATTGTTGACAAT at -47 (score 5.2). Genes: uraR (BPSL2121): Predicted transcriptional regulator for pyrimidine utilization, GntR family; pbuT (BPSL2120): Xanthine/uracil permease; hyuE (BPSL2119): Hydantoin racemase (EC 5.1.99.-); COG0726 (BPSL2118): putative polysaccharide deacetylase family protein; uraO (BPSL2117): Urate oxidase (EC 1.7.3.3); allC (BPSL2116): Allantoicase (EC 3.5.3.4); allA (BPSL2115): Ureidoglycolate hydrolase (EC 3.5.3.19).
